Organism: Homo sapiens
Source: CollecTRI2
Regulator class: DNA-binding transcription factor
Content: signed links from curated resources and from text mining of abstracts (ExTRI2); counts in brackets are statements of an increase or a decrease

Activated targets (6):
- EIF4A1 (eukaryotic translation initiation factor 4A1): GEREDB; PMID 17888422
- MYB (MYB proto-oncogene, transcription factor): NTNU Curated; PMID 12384302
- PCNA (proliferating cell nuclear antigen): GEREDB; PMID 9498568, 8785516, 16629902
- RPS10 (ribosomal protein S10): GOA, SIGNOR (3 up, 0 down); PMID 17220279
- RPS12 (ribosomal protein S12): GOA, SIGNOR (3 up, 0 down); PMID 17220279
- RPS6 (ribosomal protein S6): GOA, SIGNOR (3 up, 0 down); PMID 17220279

Repressed targets (1):
- GATA4 (GATA binding protein 4): SIGNOR (0 up, 3 down); PMID 22021382

Targets with no sign in the literature, given a positive sign by the database's default rules (2):
- CAT (catalase): GEREDB; PMID 14982956
- SSBP1 (single stranded DNA binding protein 1): GEREDB; PMID 10788480

Regulator: ZBED1 (zinc finger BED-type containing 1)
